Tetrahydrofolate interconversion in Lacticaseibacillus casei (strain BL23) (Lactobacillus casei)

Class: One-carbon metabolism

Member: Formate--tetrahydrofolate ligase, gene fhs (LCABL_16830), UniProt B3WEG3, EC 6.3.4.3
  (6S)-5,6,7,8-tetrahydrofolate + formate + ATP = (6R)-10-formyltetrahydrofolate + ADP + phosphate [RHEA:20221]
  Evidence for the pathway: by sequence model
Member: Bifunctional protein FolD, gene folD (LCABL_18550), UniProt B3WEY4, EC 1.5.1.5, 3.5.4.9
  (6R)-5,10-methylene-5,6,7,8-tetrahydrofolate + NADP(+) = (6R)-5,10-methenyltetrahydrofolate + NADPH [RHEA:22812]
  (6R)-5,10-methenyltetrahydrofolate + H2O = (6R)-10-formyltetrahydrofolate + H(+) [RHEA:23700]
  Function: Catalyzes the oxidation of 5,10-methylenetetrahydrofolate to 5,10-methenyltetrahydrofolate and then the hydrolysis of 5,10-methenyltetrahydrofolate to 10-formyltetrahydrofolate.
  Evidence for the pathway: by sequence model
Member: Serine hydroxymethyltransferase, gene glyA (LCABL_13800), UniProt B3WDL0, EC 2.1.2.1
  (6R)-5,10-methylene-5,6,7,8-tetrahydrofolate + glycine + H2O = (6S)-5,6,7,8-tetrahydrofolate + L-serine [RHEA:15481]
  Cofactors: pyridoxal 5'-phosphate
  Location: Cytoplasm
  Evidence for the pathway: by sequence model
